S100A5 (S100 calcium binding protein A5)
Signalling relations curated in SPIKE. Organism: Homo sapiens.

Interacts with: AREG [PMID 19740107]